# mmu-miR-759

Organism: Mus musculus
Source: miRTarBase
Content: experimentally tested microRNA to target interactions; genes are those of the organism named

Weak evidence from HITS-CLIP, PMID 19536157 (1):
- Tspan18 (tetraspanin 18)

Weak evidence from HITS-CLIP, PMID 21258322 (89):
- Lix1 (limb and CNS expressed 1)
- Cep97 (centrosomal protein 97)
- Slc15a1 (solute carrier family 15 (oligopeptide transporter), member 1)
- Dhx37 (DEAH-box helicase 37)
- Slc6a20b (solute carrier family 6 (neurotransmitter transporter), member 20B)
- Gje1 (gap junction protein, epsilon 1)
- Pcdhb13 (protocadherin beta 13)
- Bysl (bystin-like)
- Dynll1 (dynein light chain LC8-type 1)
- Dars2 (aspartyl-tRNA synthetase 2 (mitochondrial))
- 6030458C11Rik (RIKEN cDNA 6030458C11 gene)
- Mga (MAX gene associated)
- Zfp830 (zinc finger protein 830)
- D17H6S53E (DNA segment, Chr 17, human D6S53E)
- Sco1 (SCO1 cytochrome c oxidase assembly protein)
- Ift56 (intraflagellar transport 56)
- Bri3bp (Bri3 binding protein)
- Gngt1 (guanine nucleotide binding protein (G protein), gamma transducing activity polypeptide 1)
- Isg20l2 (interferon stimulated exonuclease gene 20-like 2)
- Ca9 (carbonic anhydrase 9)
- Bpnt1 (3'(2'), 5'-bisphosphate nucleotidase 1)
- Cwc25 (CWC25 spliceosome-associated protein)
- Akap8 (A kinase anchor protein 8)
- Smco1 (single-pass membrane protein with coiled-coil domains 1)
- Nmrk2 (nicotinamide riboside kinase 2)
- 9330159F19Rik (RIKEN cDNA 9330159F19 gene)
- Tfcp2 (transcription factor CP2)
- Pclaf (PCNA clamp associated factor)
- Mrpl40 (mitochondrial ribosomal protein L40)
- Exosc4 (exosome component 4)
- Rnd1 (Rho family GTPase 1)
- Pigv (phosphatidylinositol glycan anchor biosynthesis, class V)
- Aco1 (aconitase 1)
- Gdpgp1 (GDP-D-glucose phosphorylase 1)
- Man2a2 (mannosidase 2, alpha 2)
- Gpr68 (G protein-coupled receptor 68)
- Trmt10a (tRNA methyltransferase 10A)
- Csf2rb (colony stimulating factor 2 receptor, beta, low-affinity (granulocyte-macrophage))
- Knop1 (lysine rich nucleolar protein 1)
- Six4 (sine oculis-related homeobox 4)
- Trim36 (tripartite motif-containing 36)
- Ntf5 (neurotrophin 5)
- Nr5a2 (nuclear receptor subfamily 5, group A, member 2)
- Gga2 (golgi associated, gamma adaptin ear containing, ARF binding protein 2)
- Cyb5d2 (cytochrome b5 domain containing 2)
- Tube1 (tubulin, epsilon 1)
- Akap5 (A kinase anchor protein 5)
- Cdr2l (cerebellar degeneration-related protein 2-like)
- Cdnf (cerebral dopamine neurotrophic factor)
- Lrrc58 (leucine rich repeat containing 58)
- Ldlrad2 (low density lipoprotein receptor class A domain containing 2)
- Vsig10 (V-set and immunoglobulin domain containing 10)
- Tapbp (TAP binding protein)
- Pphln1 (periphilin 1)
- Senp5 (SUMO/sentrin specific peptidase 5)
- Slc35e1 (solute carrier family 35, member E1)
- Ddhd2 (DDHD domain containing 2)
- Zfp558 (zinc finger protein 558)
- Iba57 (IBA57 iron-sulfur cluster assembly factor)
- Haus2 (HAUS augmin-like complex, subunit 2)
- Spib (Spi-B transcription factor (Spi-1/PU.1 related))
- Dnase2a (deoxyribonuclease II alpha)
- Thap2 (THAP domain containing, apoptosis associated protein 2)
- Sod2 (superoxide dismutase 2, mitochondrial)
- Sgms2 (sphingomyelin synthase 2)
- Cbfa2t2 (CBFA2/RUNX1 translocation partner 2)
- Nucleolin (nucleolin multifunctional protein)
- Zfp952 (zinc finger protein 952)
- Ubac1 (ubiquitin associated domain containing 1)
- Slc25a51 (solute carrier family 25, member 51)
- Mrpl17 (mitochondrial ribosomal protein L17)
- Dennd6a (DENN domain containing 6A)
- Bach2 (BTB and CNC homology, basic leucine zipper transcription factor 2)
- Gtpbp3 (GTP binding protein 3)
- Cts8 (cathepsin 8)
- Pde4c (phosphodiesterase 4C, cAMP specific)
- Tln2 (talin 2)
- Ttc5 (tetratricopeptide repeat domain 5)
- Fitm2 (fat storage-inducing transmembrane protein 2)
- Prdm9 (PR domain containing 9)
- Zfp799 (zinc finger protein 799)
- Cdk7 (cyclin dependent kinase 7)
- Afap1 (actin filament associated protein 1)
- Ostf1 (osteoclast stimulating factor 1)
- Commd8 (COMM domain containing 8)
- Tspyl1 (testis-specific protein, Y-encoded-like 1)
- Zfp446 (zinc finger protein 446)
- Tmx4 (thioredoxin-related transmembrane protein 4)
- Ajuba (ajuba LIM protein)

Weak evidence from HITS-CLIP, PMID 23142080 (2):
- Hycc1 (hyccin PI4KA lipid kinase complex subunit 1)
- Irf8 (interferon regulatory factor 8)

Weak evidence from HITS-CLIP, PMID 23597149 (1):
Polr3gl

Weak evidence from HITS-CLIP, PMID 25083871 (14):
2810021J22Rik, Arhgap19, Ctsa, Dnajb1, Dnmt3a, Galntl6, Irgm2, Plau, Rchy1, Reep3, Rps3, Sema3e, Xrcc2, Zc3hav1l
